A human disease entry

## Genes
  BCAT2 (branched chain amino acid transaminase 2)

## Pathways
  Valine, leucine and isoleucine degradation (hsa00280)
  Valine, leucine and isoleucine biosynthesis (hsa00290)
  2-Oxocarboxylic acid metabolism (hsa01210)

The disease described above: Hypervalinemia and hyperleucine-isoleucinemia
KEGG disease H02546
Category: Inherited metabolic disorder

Hypervalinemia and hyperleucine-isoleucinemia is a very rare disease caused by mutations in BCAT2 that catalyze the first step in branched-chain amino acid (BCAA) catabolism. BCAT2 deficiency results in a distinctive biochemical profile with raised plasma BCAA levels, and may be associated with developmental delay and autism spectrum disorder in some cases. However, its phenotype appears to be extremely variable.

## Classification
  Human diseases in ICD-11 classification > 05 Endocrine, nutritional or metabolic diseases > Metabolic disorders > Inborn errors of metabolism > 5C50  Inborn errors of amino acid or other organic acid metabolism

## Cross-references
  ICD-11: 5C50.DY
  MeSH: D000592
  OMIM: 618850

## References
  Wang XL et al. Hypervalinemia and hyperleucine-isoleucinemia caused by mutations in the branched-chain-amino-acid aminotransferase gene. J Inherit Metab Dis 38:855-61 (2015) doi:10.1007/s10545-015-9814-z
  Sperringer JE et al. Branched-Chain Amino Acids and Brain Metabolism. Neurochem Res 42:1697-1709 (2017) doi:10.1007/s11064-017-2261-5
  Knerr I et al. Expanding the genetic and phenotypic spectrum of branched-chain amino acid transferase 2 deficiency. J Inherit Metab Dis 42:809-817 (2019) doi:10.1002/jimd.12135
